Ubiquinol biosynthesis

Organism: Homo sapiens
Source: Reactome R-HSA-2142789; GO: ubiquinone biosynthetic process (GO:0006744)

The length of the polyisoprenoid chain of ubiquinone, aka coenzyme Q (CoQ), varies depending on the species involved: it is 6 in budding yeast, Saccharomyces cerevisiae, (CoQ6) and 10 in humans (CoQ10). Most ubiquinone is naturally reduced to ubiquinol (CoQ10H2 in humans), and this form dominates in human tissues. It functions as a ubiquitous coenzyme in redox reactions, and has a central role in the electron transport chain of the inner mitochondrial membrane.to shuttle electrons from complexes I and II to complex III. It also acts as a cofactor for biosynthetic and catabolic reactions, detoxifies damaging lipid species, and engages in cellular signaling and oxygen sensing. In eukaryotes, ubiquinones/ubiquinols are also found in other membranes such as the endoplasmic reticulum, Golgi vesicles, lysosomes, peroxisomes and the plasma membrane (reviewed in Guerra & Pagliarini, 2023).
Ubiquinol/ubiquinone is synthesized in the following way. Initially, mitochondrial 4-hydroxyphenylpyruvate dioxygenase-like protein (HPDL) processes 4-hydroxphenylpyruvate (HPP, HPPA) to (S)-4-hydroxymandelate (4-HMA). HPDL defects lead to CoQ10 deficiency. The HPDL product 4-HMA is a precursor for the synthesis of 4-hydroxybenzoate (PHB), from which the CoQ10 head group is derived (Banh et al., 2021). Because HPDL is a mitochondrial protein, cytosolic HPP from tyrosine catabolism must either be imported by a yet unknown transport mechanism or mitochondrial HPP could be the product of an unknown mitochondrial reaction (Husain et al., 2020; reviewed in Staiano et al., 2023). A polyprenyl diphosphate synthase (PDSS1-2) assembles the polyisoprenoid tail. Next, 4-hydroxybenzoate polyprenyltransferase (COQ2) catalyzes the formation of the covalent linkage between PHB and the polyisoprenoid tail to produce 4-hydroxy-3-polyprenyl benzoic acid intermediate (DHB, 3-decaprenyl-4-hydroxybenzoic acid in humans). Modifications of the aromatic ring follow and involve an oxidative decarboxylation, two hydroxylations, two O-methylations, one C-methylation. This series of reactions, which precise order is not fully established, especially regarding the oxidative decarboxylation step (Pelosi et al., 2024; Nicoll et al., 2024), yield the fully substituted hydroquinone, ubiquinol (reviewed in Guerra & Pagliarini, 2023).
Homologs of the core enzymes COQ3, COQ4, COQ5, COQ6, COQ7, and COQ9 have been shown to form a membrane-localized multienzyme complex ("COQ synthome") in yeast (He et al., 2014). There is some evidence of such a complex, called complex Q, in humans (Floyd et al., 2016). A complex was reconstituted in vitro with ancestral versions of COQ3-7 and COQ9, and was able to convert a short chain analog of DHB (4-Hydroxy-3-(3-methylbut-2-en-1-yl)benzoic acid) into CoQ1 (Nicoll et al., 2024). COQ8A and COQ8B proteins may contribute to the formation and functionality of this complex, as they can bind to most core enzymes (Floyd et al., 2016), and as COQ8B increased the in vitro activity of COQ6 via phosphorylation of COQ3 (Nicoll et al., 2024)..
Parts of CoQ10 synthesis may also occur in the Golgi and endoplasmic reticulum membranes, adding to the cellular membrane CoQ10 pool. The relevance of such processes seems minor (Kalén et al., 1990; Staiano et al., 2023).The precise function of two other genes, COQ10A and COQ10B, which appear to be quinone-binding proteins, is still under investigation. Most of the time, CoQ10 is transported out of the mitochondrion and to the plasma membrane by isoforms of the STARD7 lipid carrier (reviewed in Guile et al., 2023).
CoQ10 deficiency, which can result from reduced activity of any biosynthesis core enzymes or the COQ8A, and COQ8B proteins, has significant implications. It is associated with several inherited metabolic disorders, the phenotypes of which are extremely heterogeneous. These disorders range from fatal neonatal presentations with multisystem involvement to adult-onset isolated myopathy. However, in many cases, the symptoms can be ameliorated by nutritional supplementation with CoQ10 (reviewed in Quinzii et al., 2017; Staiano et al., 2023).
PMID: 19531029, 38425362, 26183239, 28552678, 27499296, 37507930, 2295606, 37508007, 27155576, 34471290, 38014142, 28790927, 11051212, 36702698, 24406904, 17482885, 32707086

Part of: Metabolism of cofactors

Steps in order:

Reaction 1: HPDL dioxygenates HPPA
Reaction: O2 + HPP -> 4HMA + CO2
Location: mitochondrial matrix
Catalysed by: HPDL:Fe2+, 4-hydroxymandelate synthase activity (EC 1.13.11.46)
Mitochondrial 4-hydroxyphenylpyruvate dioxygenase-like protein (HPDL) was shown to process 4-hydroxphenylpyruvate (HPPA) to (S)-4-hydroxymandelate (4-HMA). HPDL defects lead to CoQ10 deficiency, and the HPDL product 4-hydroxymandelate apparently is a precursor for the synthesis of 4-hydroxybenzoate, which is a prerequisite for the assembly of the CoQ10 head group (Banh et al., 2021). Because HPDL is a mitochondrial protein, cytosolic HPPA from tyrosine catabolism must be imported by an unknown transport mechanism (Husain et al., 2020; reviewed in Staiano et al., 2023).
Where:
  HPP = 3-(4-hydroxyphenyl)pyruvate
  4HMA = (S)-4-hydroxymandelate
  HPDL:Fe2+ = complex of HPDL, Fe2+
PMID: 37508007, 34471290, 32707086
Follows, from another pathway: TAT deaminates tyrosine (in Tyrosine catabolism)
Followed by: step 2

Reaction 2: Unknown enzyme(s) process 4-HMA to 4-Hbz
Reaction: 4HMA -> 4-Hbz
Location: mitochondrial matrix
Catalysed by: Unknown carboxylyase, carboxy-lyase activity (EC 4.1.1)
It is unknown how (S)-4-hydroxymandelate (4-HMA) gets processed to 4-hydroxybenzaldehyde (4-HBz). In yeast, the dehydrogenases DLD1 and DLD2 were shown to be necessary for these step(s) (Valera et al., 2020; reviewed in Fernández-del-Río & Clarke, 2021). In humans, the closest homologs of DLD1/2 are mitochondrial LDHD and D2HGDH whose known functions are in D-malate and D-lactate metabolism (Yang et al., 2021; Jin et al., 2023). Hypothetically, they could dehydrogenate 4-hydroxymandelate to 4-hydroxybenzoylformate (4-HBF, 4-hydroxyphenylglyoxylate), and in a second step 4-HBF would be decarboxylated by an unknown enzyme to 4-HBz. Alternatively, 4-HMA could be directly decarboxylated in one step to 4-HBz (Husain et al., 2020; reviewed in Staiano et al., 2023).
Where:
  4-Hbz = 4-hydroxybenzaldehyde
PMID: 37863926, 32561586, 34198496, 37508007, 34471290, 33431826
Followed by: step 3

Reaction 3: Unknown dehydrogenase oxidizes 4-HBz
Reaction: NAD + H2O + 4-Hbz -> NADH + PHB + H+
Location: mitochondrial matrix
Catalysed by: Unknown dehydrogenase, 4-hydroxybenzaldehyde dehydrogenase (NAD+) activity (EC 1.2.1.64)
An unknown dehydrogenase catalyzes the oxidation of 4-hydroxybenzaldehyde (4-HBz) to 4-hydroxybenzoate (PHB). This reaction is inferred from the same reaction in yeast, where the dehydrogenase HFD1 acts as catalyst (Payet et al., 2016; Stefely et al., 2016). In humans, the four dehydrogenases ALDH3A1, ALDH3A2, ALDH3B1, and ALDH3B2 are orthologs of HFD1. However, there are no reports of one of these enzymes localizing to mitochondria, so the identity of the human catalyst is unknown.
Where:
  PHB = 4-hydroxybenzoate
PMID: 27669165, 27693056
Followed by: step 5

Reaction 4: PDSS1,2 ligates FPP to IPPP
Reaction: FPP [mitochondrial matrix] + 7 IPPP [mitochondrial matrix] -> all-E-10PrP2 [mitochondrial inner membrane] + 7 PPi [mitochondrial matrix]
Catalysed by: PDSS1/2 tetramer [mitochondrial matrix], all-trans-decaprenyl-diphosphate synthase activity (EC 2.5.1.91)
The polyprenyl diphosphate synthase consists of a tetramer comprising two units of decaprenyl-diphosphate synthase subunit 1 (PDSS1) and two units of decaprenyl-diphosphate synthase subunit 2 (PDSS2). One or several Mg(2+) ions per PDSS1 subunit act as cofactors, although the exact number is unknown. The complex (but not either of its subunit proteins) catalyses the combination of 2-trans,6-trans-farnesyl diphosphate (FPP) with seven isopentenyl diphosphate (IPPP) molecules to form the polyisoprenoid tail, all-trans-decaprenyl diphosphate (all-E-10PrP2) (Saiki et al. 2005, Tekle et al. 2008). IPPP and FPP are provided by cytosolic cholesterol biosynthesis. However, the means of transport of FPP and IPPP into mitochondria is unknown.
Where:
  FPP = 2-trans,6-trans-farnesyl diphosphate(3-)
  IPPP = isopentenyl diphosphate(3-)
  all-E-10PrP2 = all-trans-decaprenyl diphosphate(3-)
  PDSS1/2 tetramer = complex of 2 PDSS2, 2 PDSS1:Mg2+
  PDSS1:Mg2+ = complex of PDSS1, 3 Mg2+
PMID: 16262699, 17916383
Followed by: step 5

Reaction 5: COQ2 ligates all-E-10PrP2 to PHB
Reaction: all-E-10PrP2 [mitochondrial inner membrane] + PHB [mitochondrial matrix] -> DHB [mitochondrial inner membrane] + PPi [mitochondrial matrix]
Catalysed by: COQ2 [mitochondrial inner membrane], 4-hydroxybenzoate polyprenyltransferase activity (EC 2.5.1.39)
4-Hydroxybenzoate polyprenyltransferase (COQ2) catalyses the combination of 4-hydroxybenzoic acid, aka para-hydroxybenzoic acid (PHB), with the polyisoprenoid tail all-trans-decaprenyl diphosphate (all-E-10PrP2) to form 3-decaprenyl-4-hydroxybenzoate (DHB) (Forsgren et al., 2004; Lopez-Martin ef al., 2007; Tekle et al., 2008).
Where:
  DHB = 4-hydroxy-3-all-trans-decaprenylbenzoate
PMID: 15153069, 17916383, 17374725
Followed by: step 6

Reaction 6: COQ6 hydroxylates DHB
Reaction: O2 [mitochondrial matrix] + (2Fe-2S)(1+) [mitochondrial matrix] + DHB [mitochondrial inner membrane] + H+ [mitochondrial matrix] -> DHDB [mitochondrial inner membrane] + (2Fe-2S)2+ [mitochondrial matrix] + H2O [mitochondrial matrix]
Catalysed by: Complex Q [mitochondrial inner membrane], oxidoreductase activity, acting on paired donors, with incorporation or reduction of molecular oxygen, NAD(P)H as one donor, and incorporation of one atom of oxygen (active unit: COQ6:FAD) (EC 1.14.13)
Activated by: COQ8A,B:COQ6 [mitochondrial inner membrane] (active unit: COQ6:FAD)
Flavin-dependent monooxygenase COQ6 (Heeringa et al. 2011) catalyses the C5-hydroxylation of 3-decaprenyl-4-hydroxybenzoic acid (DHB) to 3,4-dihydroxy-5-decaprenylbenzoic acid (DHDB). The electrons needed likely come from the iron-sulfur cluster on a ferredoxin that is recycled with NADPH (Nicoll et al., 2024; Gonzalez et al., 2023). COQ6 is a peripheral membrane protein that localizes to the matrix side of the inner mitochondrial membrane (Gin et al. 2003). This reaction involving COQ6 was first confirmed in yeast, where hexaprenyl sidechains occur instead of decaprenyl moieties in human (Ozeir et al. 2011, Gin et al. 2003). In mammals, the decarboxylation and C1 hydroxylation reactions occur before or independently of the C5 hydroxylation (Acosta Lopez et al., 2019). Implication of a ferredoxin-ferredoxin reductase system to reduce COQ6 was initially proposed in yeast (Ozeir et al, 2011) and was validated in vitro with the resurrected tetrapod ancestral proteins COQ6, FDX2 and FDXR (Nicoll et al., 2024). This reaction involving COQ6 was first confirmed in yeast, where hexaprenyl sidechains occur instead of decaprenyl moieties in human (Ozeir et al. 2011, Gin et al. 2003).
Where:
  (2Fe-2S)(1+) = di-mu-sulfido-diiron(1+)
  DHDB = 3-decaprenyl-4,5-dihydroxybenzoate
  (2Fe-2S)2+ = di-mu-sulfido-diiron(2+)
  Complex Q = complex of COQ7:COQ9 octamer, COQ3(86-369), COQ6:FAD, COQ5, COQ4
  COQ7:COQ9 octamer = complex of 4 COQ7:COQ9
  COQ7:COQ9 = complex of COQ7:Fe2+, COQ9
  COQ7:Fe2+ = complex of COQ7, 2 Fe2+
  COQ6:FAD = complex of COQ6, FAD
  COQ8A,B:COQ6 = complex of COQ6:FAD, COQ8A,B
  COQ8A,B = any of COQ8A, COQ8B
PMID: 21944752, 24270420, 38425362, 31379988, 12721307, 27499296, 38141230, 36843884, 37476682, 21540551
Followed by: step 7

Reaction 7: COQ3 methylates DHDB
Reaction: SAM [mitochondrial matrix] + DHDB [mitochondrial inner membrane] -> MHDB [mitochondrial inner membrane] + H+ [mitochondrial matrix] + SAH [mitochondrial matrix]
Catalysed by: Complex Q [mitochondrial inner membrane], polyprenyldihydroxybenzoate methyltransferase activity (active unit: COQ3(86-369)) (EC 2.1.1.114)
Mitochondrial O-methyltransferase COQ3 converts 3,4-dihydroxy-5-decaprenylbenzoic acid (DHDB) to 3-methoxy-4-hydroxy-5-decaprenylbenzoic acid (MHDB) (Jonassen & Clarke 2000). COQ3 is a membrane-associated protein (Zhu et al., 2015). COQ3 is phosphorylated by COQ8B at multiple sites (Nicoll et al., 2024).
Where:
  SAM = S-adenosyl-L-methionine zwitterion
  MHDB = 3-decaprenyl-4-hydroxy-5-methoxybenzoate
  SAH = S-adenosyl-L-homocysteine zwitterion
PMID: 38425362, 26251450, 10777520
Follows, from another pathway: SLC25A26 exchanges cytosolic AdoMet for mitochondrial AdoHcy (in Organic cation transport)
Followed by: step 8

Reaction 8: COQ4 decarboxylates MHDB
Reaction: MHDB [mitochondrial inner membrane] + H+ [mitochondrial matrix] -> CO2 [mitochondrial matrix] + DMPhOH [mitochondrial inner membrane]
Catalysed by: Complex Q [mitochondrial inner membrane], 4-hydroxy-3-methoxy-5-polyprenylbenzoate decarboxylase activity (active unit: COQ4) (EC 4.1.1.130)
COQ4 is a zinc-dependent enzyme that catalyzes the decarboxylation step in CoQ biosynthesis (Pelosi et al., 2024 and Nicoll et al., 2024). However, the substrate and the product of the decarboxylation step remain ambiguous since Nicoll et al. reported a decarboxylation of 3-methoxy-4-hydroxy-5-decaprenylbenzoate (MHDB) into 2-methoxy-6-decaprenylphenol (DMPhOH), whereas Pelosi et al. proposed that COQ4 catalyzes an oxidative decarboxylation which yields a hydroxylated product. In this case, DHB rather than MHDB was proposed a substrate for COQ4, generating 3-polyprenyl-4-hydroxyphenol as a product. We are provisionally showing the first reaction until more data is available.
Where:
  DMPhOH = 2-decaprenyl-6-methoxyphenol
PMID: 38425362, 38014142
Followed by: step 9

Reaction 9: Unknown enzyme hydroxylates DMPhOH
Reaction: NADPH [mitochondrial matrix] + O2 [mitochondrial matrix] + H+ [mitochondrial matrix] + DMPhOH [mitochondrial inner membrane] -> NADP+ [mitochondrial matrix] + H2O [mitochondrial matrix] + MDMQ10H2 [mitochondrial inner membrane]
Catalysed by: DMPhOH monooxygenase [mitochondrial matrix], monooxygenase activity
The enzymatic conversion of 2-methoxy-6-decaprenylphenol (DMPhOH) to 2-methoxy-6-decaprenyl-1,4-benzoquinol (MDMQ10H2) is inferred from the equivalent reaction in yeast (Gin et al. 2003, Ozeir et al. 2011).
. It was thought at one time that the flavin dependent monooxygenase, COQ6, was the enzyme that catalysed this reaction, however, it has been subsequently shown that COQ6 is not essential for this reaction (Ozeir et al. 2011). Yet, Nicoll et al. reported low levels of in vitro activity for a resurrected ancestral COQ6, opening the possibility that COQ6 might be a bifunctional hydroxylase operating on carbon C5 and C1 of CoQ precursors (Nicoll et al., 2024). Note that the proposal by Pelosi et al. that COQ4 catalyzes an oxidative decarboxylation eliminates reaction from the CoQ biosynthesis pathway (Pelosi et al., 2024) is an alternative hypothesis.
Where:
  MDMQ10H2 = 2-decaprenyl-6-methoxyhydroquinone
PMID: 21944752, 38425362, 12721307, 38014142
Followed by: step 10

Reaction 10: COQ5 methylates MDMQ10H2
Reaction: SAM [mitochondrial matrix] + MDMQ10H2 [mitochondrial inner membrane] -> DMQ10H2 [mitochondrial inner membrane] + H+ [mitochondrial matrix] + SAH [mitochondrial matrix]
Catalysed by: Complex Q [mitochondrial inner membrane], 2-methoxy-6-polyprenyl-1,4-benzoquinol methyltransferase activity (active unit: COQ5) (EC 2.1.1.201)
2-methoxy-6-polyprenyl-1,4-benzoquinol methylase (COQ5) catalyses the C-methyltransferase conversion of 2-methoxy-6-decaprenyl-1,4-benzoquinol (MDMQ10H2) to 6-methoxy-3-methyl-2-decaprenyl-1,4-benzoquinol (DMQ10H2). The monomer, while localized in the mitochondrial matrix, is part of a multimeric complex associated to the mitochondrial inner membrane (Chen et al., 2013; Nguyen et al., 2015; Yen et al., 2016). The activity was confirmed with an in vitro assay using a short chain substrate analog and a resurrected ancestral COQ5 (Nicoll et al., 2024). This reaction was first studied in yeast (Barkovich et al. 1997).
Where:
  DMQ10H2 = 2-decaprenyl-6-methoxy-3-methylhydroquinone
PMID: 38425362, 25152161, 9083049, 23354120, 27155576
Follows, from another pathway: SLC25A26 exchanges cytosolic AdoMet for mitochondrial AdoHcy (in Organic cation transport)
Followed by: step 11

Reaction 11: COQ7:COQ9 octamer hydroxylates DMQ10H2
Reaction: NADH [mitochondrial matrix] + DMQ10H2 [mitochondrial inner membrane] + O2 [mitochondrial matrix] + H+ [mitochondrial matrix] -> NAD [mitochondrial matrix] + H2O [mitochondrial matrix] + DeMQ10H2 [mitochondrial inner membrane]
Catalysed by: Complex Q [mitochondrial inner membrane], oxidoreductase activity, acting on paired donors, with incorporation or reduction of molecular oxygen, NAD(P)H as one donor, and incorporation of one atom of oxygen (active unit: COQ7:Fe2+) (EC 1.14.13)
Activated by: COQ8A,B:COQ7:COQ9 [mitochondrial inner membrane] (active unit: COQ7:COQ9 octamer)
5-Demethoxyubiquinone hydroxylase COQ7 (a.k.a. Clock-1) catalyzes the hydroxylation of 6-methoxy-3-methyl-2-decaprenyl-1,4-benzoquinol (DMQ10H2, DMQ) to 3-demethylubiquinol-10 (DeMQ10H2, DeMQ), using NADH and oxygen. COQ7 forms a heterooctameric complex with ubiquinone biosynthesis protein COQ9, a lipid-binding protein presenting the substrate to COQ7 activity. In this complex, COQ7 binds two iron ions and forms a heterodimer with COQ9, with four of these dimers forming an octameric cage (Vajo et al., 1999; Lohman et al., 2014; Manicki et al., 2022). In vitro, COQ9 was found to stimulate the activity of COQ7 by 1.5 fold (Nicoll et al., 2024). Both COQ8A,B are required for Q10 biosynthesis (Ashraf et al., 2013; Floyd et al., 2016; reviewed in Hojabri et al., 2023; Liang et al., 2023). This reaction was first studied in yeast (Marbois & Clarke, 1996; Tran et al., 2006).
Where:
  DeMQ10H2 = 3-demethylubiquinol-10
  COQ8A,B:COQ7:COQ9 = complex of COQ8A,B, COQ7:COQ9
PMID: 24270420, 8621692, 38425362, 10501970, 25339443, 27499296, 36843884, 37476682, 16624818, 36306796
Followed by: step 12

Reaction 12: COQ3 methylates DeMQ10H2
Reaction: SAM [mitochondrial matrix] + DeMQ10H2 [mitochondrial inner membrane] -> CoQH2 [mitochondrial inner membrane] + H+ [mitochondrial matrix] + SAH [mitochondrial matrix]
Catalysed by: Complex Q [mitochondrial inner membrane], 3-demethylubiquinol 3-O-methyltransferase activity (active unit: COQ3(86-369)) (EC 2.1.1.64)
Mitochondrial COQ3 is an O-methyltransferase required in the reaction to convert 3-demethylubiquinol-10 (DeMQ10H2) to ubiquinol-10 (Q10H2) (Jonassen & Clarke 2000). Nicoll et al. (2024) confirmed the activity of COQ3 in an in vitro assay that comprised also COQ7 and COQ9, as it was not possible to study the methylation step on its own due to the instability of the short chain analog of DeMQ10H2.
Where:
  CoQH2 = ubiquinol-10
PMID: 38425362, 26251450, 10777520
Follows, from another pathway: SLC25A26 exchanges cytosolic AdoMet for mitochondrial AdoHcy (in Organic cation transport)
Followed by: step 13

Reaction 13: mito-STARD7 transports Q10 to outer mitochondrial membrane
Reaction: CoQH2 [mitochondrial inner membrane] -> CoQH2 [mitochondrial outer membrane]
Catalysed by: STARD7 [mitochondrial outer membrane], lipid transfer activity
Mitochondrial STARD7 is a lipid carrier that is required for transport of Q10H2 between inner and outer mitochondrial membranes (Deshwal et al., 2023; reviewed in Guile et al., 2023). In yeast, Cqd1 and Cqd2, two proteins containing atypical kinase/ATPase domains similar to those found in COQ8, regulate the cellular distribution of CoQ (Kemmerer et al., 2021).
PMID: 34362905, 36658222, 37507930
Followed by: step 14

Reaction 14: STARD7 transports Q10 to plasma membrane
Reaction: CoQH2 [mitochondrial outer membrane] -> CoQH2 [plasma membrane]
Catalysed by: cytosolic STARD7 [mitochondrial outer membrane], lipid transfer activity
Cytosolic STARD7 is a lipid carrier that is required for transport of Q10H2 between inner and outer mitochondrial membranes. This isoform results from cleavage of further 12 amino acids from the miochondrial isoform (Deshwal et al., 2023; reviewed in Guile et al., 2023).
PMID: 36658222, 37507930

Members (13): COQ2, COQ3, COQ4, COQ5, COQ6, COQ7, COQ8A, COQ8B, COQ9, HPDL, PDSS1, PDSS2, STARD7